QARS1: pathway-derived functional interactions
Reactome functional interaction network. Organism: Homo sapiens.

QARS1 is acted on by [activation] KIT, KITLG.
QARS1 is acted on by [catalysis] MAPK1, MAPK3.
QARS1 is functionally linked, without direction, to [same complex] AIMP1, AIMP2, DARS1, EEF1E1, EPRS1, IARS1, KARS1, LARS1, MARS1, RARS1.